Curated chemical-gene interactions, Comparative Toxicogenomics Database
Organism: Rattus norvegicus

Effects on cell and tissue processes:
- the compound inhibits the reaction [PNOC protein results in decreased neuron projection extension], in Embryo, Mammalian, Mesencephalon, Dopaminergic Neurons, Cells, Cultured (PMID 26687234)

Compound: cis-1-methyl-7-((4-(2,6-dichlorophenyl)piperidin-1-yl)methyl)-6,7,8,9-tetrahydro-5H-benzocyclohepten-5-ol (MeSH C482404)
